styrene degradation

Organisms with evidence: Pseudomonas fluorescens, Homo sapiens, Escherichia coli str. K-12 substr. MG1655, Antirrhinum majus
Source: MetaCyc
The source copy stores no step order; order and directions below are inferred from shared metabolites.

Reactions in order:
1. styrene + FADH2 + oxygen => H+ + (S)-2-phenyloxirane + FAD + H2O (EC 1.14.14.11; RXN-12764)
   enzyme: styrene monooxygenase [Pseudomonas fluorescens], encoded by styA (O06834); cofactors: FAD
2. (S)-2-phenyloxirane => phenylacetaldehyde (EC 5.3.99.-; RXN-12765)
   enzyme: epoxystyrene isomerase [Pseudomonas fluorescens], encoded by styC (O06836)
3. phenylacetaldehyde + H2O + NAD+ <=> phenylacetate + NADH + 2 H+ (EC 1.2.1.39; PHENDEHYD-RXN)
   enzyme: phenylacetaldehyde dehydrogenase [Homo sapiens], encoded by ALDH2 (P05091)
   enzyme: phenylacetaldehyde dehydrogenase [Pseudomonas fluorescens], encoded by styD (O06837)
   enzyme: phenylacetaldehyde dehydrogenase, encoded by peaE (B1N7H3)
   enzyme: phenylacetaldehyde dehydrogenase [Escherichia coli], encoded by feaB (b1385); inhibited by phenylacetaldehyde; located in cytosol
   enzyme: phenylacetaldehyde dehydrogenase [Homo sapiens], encoded by ALDH3A2 (P51648); located in peroxisomal membrane, endoplasmic reticulum
   enzyme: phenylacetaldehyde dehydrogenase [Antirrhinum majus], encoded by BALDH

Genes (8): styA, styC, ALDH2, styD, feaB, ALDH3A2, peaE, BALDH

Identifier: PWY-6941
Pathway class: Aromatic Compound Degradation
Expected taxonomic range: Bacteria
